MNXR136375: phospholipase-C

Reaction: 1D-myo-inositol 1-phosphate (MNXM1364687) + 1,2-dihexadecanoyl-sn-glycerol (MNXM3132) = 1-Phosphatidyl-myo-inositol (MNXM730340) + H2O (WATER)
Not balanced or not checked.
Compounds:
- 1D-myo-inositol 1-phosphate (MNXM1364687; chebi:58433), C6H11O9P, charge -2, SMILES O=P([O-])([O-])O[C@@H]1[C@H](O)[C@H](O)[C@@H](O)[C@H](O)[C@H]1O
- 1,2-dihexadecanoyl-sn-glycerol (MNXM3132; chebi:82929), C35H68O5, charge 0, SMILES CCCCCCCCCCCCCCCC(=O)OC[C@H](CO)OC(=O)CCCCCCCCCCCCCCC
- 1-Phosphatidyl-myo-inositol (MNXM730340; seedM:cpd11822)
- H2O (WATER; mnx:WATER), H2O, charge 0, SMILES [H]O[H]

The same reaction in each source database:
- ModelSEED rxn10633 (phospholipase-C; PLCD; phospholipase C): H2O + 1-Phosphatidyl-myo-inositol = H+ + Inositol 1-phosphate + 1,2-Diacyl-sn-glycerol dihexadecanoyl
